snapc2 (ZFIN:ZDB-GENE-120328-2)
Organism: Danio rerio
Type: Gene Ontology causal activity model

Annotated activities:
- snapc2 acts causally upstream of or within intrahepatic bile duct development [mutant phenotype: PMID 22222761]